Possible Homo sapiens genes, matched automatically to the figure's text: MICE, PTEN, CD44

Caption: In the internal environment of SD, exosome CTLA-4 regulate the PTEN/CD44 signal pathway to promote the proliferation, self-renewal, and metastasis of liver cancer.
Paper: Exosome CTLA-4 Regulates PTEN/CD44 Signal Pathway in Spleen Deficiency Internal Environment to Promote Invasion and Metastasis of Hepatocellular Carcinoma. Yongdan Wang, et al. Front Pharmacol. 2021;12:757194. PMC8564353, F1
Pathway figure: Exosome CTLA-4 Regulates PTEN/CD44 Signal Pathway in Spleen Deficiency Internal Environment to Promote Invasion and Metastasis of Hepatocellular Carcinoma
